Organism: Homo sapiens

Regulation collected from pathway and interaction resources:
1. Signalling regulators without a cited paper, each activates [this gene product]: AKT1, BMPR1B, BUB1, CDK5, CDK7, CDKL5, CHEK2, CSNK2A1, DYRK3, DYRK4, HIPK4, MAP3K14, MAPK14, MKNK1, NEK9, PDPK1, PLK1, PRKCI, SRPK1, STK17A, STK38L, STYK1, SYK, WEE1 [Wang]
2. Binding partners, no direction known: GABARAPL2 [HPRD, HuRI, IntAct, SPIKE; PMID 16189514, 25416956, 31515488]; [this gene product] [HINT, Lit-BM-17; PMID 10918583, 11230181]; MLXIP [BioGRID, HINT, HPRD, Lit-BM-17; PMID 20027290, 11073985, 12446771, 33961781]; MLXIPL [HINT, HPRD, Lit-BM-17; PMID 11230181, 33961781, 14742444, 20382893]; MNT [HINT, HPRD, Lit-BM-17, SPIKE; PMID 10918583, 11230181, 33961781]; MXD1 [HINT, Lit-BM-17; PMID 10918583, 11230181]; MXD4 [HINT, HPRD, Lit-BM-17; PMID 10593926, 11073985, 11230181]; TLE5 [HuRI, InnateDB, IntAct; PMID 25416956, 31515488]

Intercellular roles and location: intracellular

Target: MLX
Identifier: Q9UH92
Protein name: Max-like protein X